NADP
Camelus, Comparative Toxicogenomics Database, MeSH D009249

Interactions in context:
- NADP binds to and results in decreased activity of CRYZ protein (PMID 9204392)
